1,2-bis(2-aminophenoxy)ethane-N,N,N',N'-tetraacetic acid
Bos taurus, Comparative Toxicogenomics Database, MeSH C025603

Interactions in context:
- 1,2-bis(2-aminophenoxy)ethane-N,N,N',N'-tetraacetic acid inhibits the reaction [Oxygen deficiency results in increased expression of MYL9 protein modified form] (PMID 17419808)
